Pathway: glycerol degradation via glycerol kinase pathway
Organism: Salmonella paratyphi C (strain RKS4594)

Class: Polyol metabolism

Sub-pathway: sn-glycerol 3-phosphate from glycerol
Step 1 of 1: Glycerol kinase, gene glpK (SPC_4192), UniProt C0Q436, EC 2.7.1.30
  glycerol + ATP = sn-glycerol 3-phosphate + ADP + H(+) [RHEA:21644]
  Regulation: Activity of this regulatory enzyme is affected by several metabolites. Allosterically and non-competitively inhibited by fructose 1,6-bisphosphate (FBP) and unphosphorylated phosphocarrier protein EIIA-Glc (III-Glc), an integral component of the bacterial phosphotransferase (PTS) system.
  Function: Key enzyme in the regulation of glycerol uptake and metabolism. Catalyzes the phosphorylation of glycerol to yield sn-glycerol 3-phosphate.
  Evidence for the pathway: by sequence model
